Pathway: polypeptide chain elongation
Organism: Albidiferax ferrireducens (strain ATCC BAA-621 / DSM 15236 / T118) (Rhodoferax ferrireducens)

Class: Protein biosynthesis

Member: Elongation factor P, gene efp (Rfer_2242), UniProt Q21W89
  Location: Cytoplasm
  Function: Involved in peptide bond synthesis. Stimulates efficient translation and peptide-bond synthesis on native or reconstituted 70S ribosomes in vitro. Probably functions indirectly by altering the affinity of the ribosome for aminoacyl-tRNA, thus increasing their reactivity as acceptors for peptidyl transferase.
  Evidence for the pathway: by sequence model
